EC 2.7.11.10: IkappaB kinase (BRENDA) (part 4 of 7)

Cho, I.H.; Hong, J.; Suh, E.C.; Kim, J.H.; Lee, H.; Lee, J.E.; Lee, S.; Kim, C.H.; Kim, D.W.; Jo, E.K.; Lee, K.E.; Karin, M.; Lee, S.J. Role of microglial IKKbeta in kainic acid-induced hippocampal neuronal cell death (2008), Brain, 131, 3019-3033.
Organisms: Mus musculus
Protein: Ikbkb (O88351)
Variants: conditional IKKbeta knockout mice are used in which the IKKbeta gene is specifically deleted in cells of myeloid lineage, including microglia, in the CNS. This deletion reduced IkappaB kinase (IKK) activity in cultured primary microglia by up to 40% compared with wild-type. Kainic acid-induced hippocampal neuronal cell death is reduced by 30% in knockout mice compared with wild-type mice
Application: molecular biology (IKK/nuclear factor-kappaB dependent microglia activation contributes to KA-induced hippocampal neuronal cell death in vivo through induction of inflammatory mediators)
Names used: IKKbeta

Pandey, M.K.; Sung, B.; Kunnumakkara, A.B.; Sethi, G.; Chaturvedi, M.M.; Aggarwal, B.B. Berberine modifies cysteine 179 of IkappaBalpha kinase, suppresses nuclear factor-kappaB-regulated antiapoptotic gene products, and potentiates apoptosis (2008), Cancer Res., 68, 5370-5379.
Organisms: Homo sapiens
Protein: IKBKB (O14920)
Substrates and products: ATP + IkappaBalpha -> ADP + phosphorylated IkappaBalpha
Activators (+): TNF-alpha
Inhibitors (-): Berberine (an isoquinoline alkaloid derived from a plant used traditionally in Chinese and Ayurvedic medicine inhibits IKK activity. Addition of DTT to the kinase reaction reverses the berberine-mediated inhibition of IKK activity)
Source tissue: HEK-293 cell; JURKAT cell; lung adenocarcinoma cell line (H1299); U-266 cell
Variants: C179A (berberine does not have any effect on mutant IKK beta C179A. This proves that berberine inhibits IKK beta activity through the modification of Cys179)
pH optimum: 7.4 (assay at)
Temperature optimum: 30 °C (assay at)
Names used: IkappaB alpha kinase; IKK beta

Wilson, W.; Baldwin, A.S. Maintenance of constitutive IkappaB kinase activity by glycogen synthase kinase-3alpha/beta in pancreatic cancer (2008), Cancer Res., 68, 8156-8163.
Organisms: Homo sapiens
Protein: IKBKB (O14920), CHUK (O15111)
Substrates and products: ATP + IkappaBalpha -> ADP + phosphorylated IkappaBalpha
Activators (+): glycogen synthase kinase-3beta (GSK-3 is required for constitutive IKK activity)
Inhibitors (-): COMPOUND A (leads to a significant reduction of Panc-1 cell and MiaPaCa-2 cell growth)
Source tissue: MiaPaCa-2 cell; PANC-1 cell
Variants: knockdown of IKKalpha alone or combined IKKalpha/beta causes significant loss of NF-kappaB DNA binding activity in Panc-1 cells. The suppressive effects of IKKalpha and combined IKKalpha/beta knockdown are stronger than IKKbeta knockdown alone; knockdown of IKKalpha and IKKbeta by RNAi leads to a significant reduction of Panc-1 cell and MiaPaCa-2 cell growth
pH optimum: 8 (assay at)
Names used: IKKalpha; IKKbeta

Moreno-Maldonado, R.; Ramirez, A.; Navarro, M.; Fernandez-Acenero, M.J.; Villanueva, C.; Page, A.; Jorcano, J.L.; Bravo, A.; Llanos Casanova, M. IKKalpha enhances human keratinocyte differentiation and determines the histological variant of epidermal squamous cell carcinomas (2008), Cell Cycle, 7, 2021-2029.
Organisms: Homo sapiens, Mus musculus
Protein: CHUK (O15111) [Homo sapiens]; Chuk (Q60680) [Mus musculus]
Source tissue: HaCaT cell [Homo sapiens]; keratinocyte cell line (MCA3D (non-tumorigenic keratinocytes) highest IKK alpha expression, PDVC57 (moderately carcinogenic keratinocytes) show an important reduction in IKK alpha expression, HACa4 cells (highly tumorigenic) expression of IKK alpha is almost absent) [Mus musculus]; squamous cell carcinoma cell (in human acantholytic squamous cell carcinoma IKKalpha and E-cadherin are strongly expressed, with absence of keratins K1 and K10, usually co-expressed with IKKalpha and E-cadherin) [Homo sapiens]; squamous cell carcinoma cell line [Homo sapiens]
Variants: enhanced IKKalpha expression increases both early and terminal differentiation of human keratinocytes through an E-cadherin-dependent mechanism [Homo sapiens]; increased expression of IKKalpha in mouse tumorigenic epidermal cells (PDVC57) leads to changes in the differentiation pattern of the resulting squamous cell carcinomas, originating a distinct histological variant that resembles the human acantholytic squamous cell carcinomas (ASCC) variant [Mus musculus]
Application: medicine (IKKalpha is responsible for the development of acantholytic squamous cell carcinoma (ASCC), a human SCC variant) [Homo sapiens]
Names used: IKKalpha [Homo sapiens, Mus musculus]

Karin, M. The IkappaB kinase - a bridge between inflammation and cancer (2008), Cell Res., 18, 334-342.
Organisms: Mus musculus
Protein: Ikbkb (O88351), Chuk (Q60680)
Variants: gene disruption via homologous recombination reveals that activation of NF-kappaB in response to pathogen associated molecular patterns (PAMPs) and pro-inflammatory cytokines is dependent on IKKgamma/NEMO and on IKKbeta; gene disruption via homologous recombination reveals that IKKalpha, but not IKKbeta, kinase activity is required for activation of an alternative NF-kappaB signaling pathway based on processing of NF-kappaB2/p100:RelB complexes to NF-kappaB2/p52:RelB dimers. In addition, IKKalpha, and not IKKbeta, is required for differentiation of stratified epithelia, such as the epidermis, but this function does not require its protein kinase activity; Ikkalpha knockin mice are generated in which the two serine phosphoacceptor sites responsible for kinase activation are replaced with alanines. These mice express normal amounts of an IKKalpha protein whose kinase activity cannot be turned on in response to upstream stimuli. TRAMP mice, a mouse model for prostate carcinoma, that are rendered homozygous for the Ikkalpha knockin mutation are found to exhibit decelerated tumor development but eventually all died of primary prostate carcinoma. Knockin mice are found to display much fewer secondary site metastases than wild-type/TRAMP mice, indicating that IKK alpha is an enhancer for prostate metastasis; mice lacking the IKKbeta gene in hepatocytes surprisingly show many more and faster growing chemically-induced hepatocellular carcinoma, indicating that in hepatocytes IKKbeta inhibits chemically-induced hepatocellular carcinoma; targeted gene disruption of IKKbeta in intestinal epithelial cells leads to a 80% decline of colitis-associated cancer (CAC) induced by azoxymethane or dextran sulfate sodium salt administration; targeted gene disruption of IKKbeta in mature macrophages and neutrophils leads to a 50% decrease of tumor multiplicity of colitis-associated cancer (CAC) induced by azoxymethane or dextran sulfate sodium salt administration
Names used: IKKalpha; IKKbeta

Niederberger, E.; Geisslinger, G. The IKK-NF-kB pathway: a source for novel molecular drug targets in pain therapy? (2008), FASEB J., 22, 3432-3442.
Organisms: Mus musculus, Rattus norvegicus
Protein: Ikbkb (O88351) [Mus musculus]; Ikbkb (Q9QY78) [Rattus norvegicus]
Inhibitors (-): BMS345541 (shows efficacy in a mouse model of collagen-induced arthritis without signs of major toxicology) [Mus musculus]; S1627 (preferentially inhibits the beta-subunit of the IKK complex. Specific inhibition of I-kappaB kinase by S1627 modulates the nociceptive response in various nociceptive models in rats. S1627 inhibits the activation of NF-kappaB in the spinal cord and thereby thermal and mechanical hyperalgesia in the zymosan-induced paw inflammation model and the inflammatory edema. It also reduces tactile and cold allodynia in a model of neuropathic pain) [Rattus norvegicus]
Variants: IKKbeta knock-out mice are embryonically lethal [Mus musculus]; mice lacking the beta subunit of IKK in myeloid cells are more susceptible to endotoxin shock than control mice, which might be a serious challenge for long-term IKKbeta inhibition [Mus musculus]
Names used: IKKbeta [Mus musculus, Rattus norvegicus]

Van Gammeren, D.; Damrauer, J.S.; Jackman, R.W.; Kandarian, S.C. The IkappaB kinases IKKalpha and IKKbeta are necessary and sufficient for skeletal muscle atrophy (2008), FASEB J., 23, 362-370.
Organisms: Rattus norvegicus
Protein: Ikbkb (Q9QY78)
Variants: K44M (gene transfer of a dominant negative (kinase-dead form) IKKbeta into rat soleus muscles show complete inhibition of 7-day disuse-induced activation of a kappaB reporter gene, while overexpression of wild-type IKKbeta does not. Overexpression of a dominant-negative mutant IKKbeta-EGFP fusion protein show that atrophy is inhibited by 50%, indicating that IKKbeta is required for the atrophy process); K44M (overexpression of a dominant negative (kinase-dead form) IKKbeta plus dominant-negative IKKalpha show an additive effect on the inhibition of disuse atrophy (70%), suggesting that both kinases of the IKK complex are required for muscle atrophy); K44M (overexpression of a dominat-negative (kinase-dead form) of the IKKalpha protein decreases unloading-induced NF-kappaB activation and inhibits atrophy by 50%, while overexpression of the wild-type protein has no effect); S176E/S180E (overexpression of a constitutively active IKKalpha-EGFP fusion protein shows that IKKalpha is sufficient to activate NF-kappaB activity and induce fiber atrophy in muscle); S177E/S181E (overexpression of a constitutively active IKKbeta-EGFP show a marked increase in NF-kappaB activity and a decrease in fiber size of weight-bearing soleus muscles, while muscles overexpressing wild-type IKKbeta-HA have no effect)
Application: medicine (the IkappaB kinases IKKalpha and IKKbeta are necessary and sufficient for skeletal muscle atrophy)
Names used: IKKalpha; IKKbeta

Dan, H.C.; Cooper, M.J.; Cogswell, P.C.; Duncan, J.A.; Ting, J.P.; Baldwin, A.S. Akt-dependent regulation of NF-[kappa]B is controlled by mTOR and Raptor in association with IKK (2008), Genes Dev., 22, 1490-1500.
Organisms: Homo sapiens
Protein: IKBKB (O14920), CHUK (O15111)
Substrates and products: ATP + IkappaBalpha -> ADP + phosphorylated IkappaBalpha; ATP + p65/RelA -> ADP + phosphorylated p65/RelA
Activators (+): mTOR (mTOR (mammalian target of rapamycin) controls phosphorylation of IkappaBalpha and p65/RelA as shown by knockdown of mTOR in PC3 cells. Furthermore, overexpression of mTOR stimulates IKK activity); raptor (raptor (mTOR associated protein) controls phosphorylation of IkappaBalpha and p65/RelA as shown by knockdown of raptor in PC3 cells)
Inhibitors (-): Rapamycin (suppresses IKK activity potentailly through dissociation of raptor from the mTOR complex; suppresses IKK activity potentailly through dissociation of raptor from the mTOR complex)
Source tissue: HeLa cell; LNCaP cell; PC-3 cell
Post-translational modification: phosphoprotein (knockdown of either mTOR or raptor in PC3 cells induces phosphorylation of IKKalpha and IKKbeta in their activation loops)
Variants: siRNA-directed knockdown of Akt2 in PC3 cells leads to dissociation of IKKalpha from the mTOR (mammalian target of rapamycin) complex
pH optimum: 7.2 (assay at)
Temperature optimum: 30 °C (assay at)
Application: molecular biology (it is shown that mTOR and Raptor, through an Akt-dependent pathway, control NF-kappaB activity in PC3 prostate cancer cells both at the level of IkappaBalpha and RelA/p65 phosphorylation)
Names used: IKKalpha; IKKbeta

Solt, L.A.; May, M.J. The IkappaB kinase complex: master regulator of NF-kappaB signaling (2008), Immunol. Res., 23, 362-370.
Organisms: Homo sapiens
Protein: IKBKB (O14920)
Variants: DELTA307-384 (mutant protein consisting of a deletion of the ubiquitin-like domain that is present only in IKKbeta fails to activate NFkappaB in response to IL-1 or TNF. Deletion mutant is incorporated into the IKK complex, indicating that this domain is not important for the intermolecular interaction between the IKKs and NEMO. Deletion mutant strongly associate with the NF-kappaB p65 subunit in the absence or presence of stimuli, whereas wild-type IKKbeta can not be detected in a complex with p65. This indicates that the to propose a model in which the ubiquitin-like domain plays a role in release of NF-kappaB following IkappaBalpha phosphorylation); L353X (L353 within the ubiquitin-like domain is necessary to activate NF-kappaB-dependent gene expression. However, the L353 mutant is able to phosphorylate IkappaBalpha suggesting that the defect in NF-kappaB activation is not at the level of inhibition of IkappaB degradation)
Names used: IKKbeta

Yanai, A.; Maeda, S.; Shibata, W.; Hikiba, Y.; Sakamoto, K.; Nakagawa, H.; Ohmae, T.; Hirata, Y.; Ogura, K.; Muto, S.; Itai, A.; Omata, M. Activation of IkappaB kinase and NF-kappaB is essential for Helicobacter pylori-induced chronic gastritis in Mongolian gerbils (2008), Infect. Immun., 76, 781-787.
Organisms: Meriones unguiculatus
Inhibitors (-): IMD-0354 (in macrophages, the inhibition of IkappaB kinase beta (IKKbeta) results in lower proinflammatory cytokine expression caused by heat-killed Helicobacter pylori cells. Treatment with IKKbeta inhibitor results in milder inflammation in gerbils with Helicobacter pylori gastritis)
Source tissue: macrophage (activated macrophages are significantly increased in Helicobacter pylori-infected gastric mucosa and are identified as being important cells with potent activation of NF-kappaB, which plays an important part in producing proinflammatory cytokines. Macrophage depletion by the administration of clodronate resulted in milder inflammation in gerbils infected with Helicobacter pylori)
Application: medicine (Helicobacter pylori-mediated gastric inflammation critically depends on the efficient recruitment and activation of macrophages, with sufficient NF-kappaB activation)
Names used: IKKbeta

Mukherjee, S.; Negi, V.S.; Keitany, G.; Tanaka, Y.; Orth, K. In vitro activation of the IkappaB kinase complex by human T-cell leukemia virus type-1 Tax (2008), J. Biol. Chem., 283, 15127-15133.
Organisms: Homo sapiens
Substrates and products: ATP + IkappaB protein -> ADP + IkappaB phosphoprotein
Activators (+): human leukemia virus type-1 TAX (TAX is binding to and activating the IKK complex. A sustained activation of the Tax-mediated activation of the NFkappaB pathway is dependent on an intact Hsp90-IKK complex)
Inhibitors (-): YopJ (effector protein YopJ from Yersinia pestis inhibits MAPK kinase and IKK activation by acetylating the conserved serine and threonine residues in the activation loop of the kinase. Furthermore, YopJ inhibits Tax-mediated IkappaB phosphorylation)
Source tissue: HEK-293 cell
Post-translational modification: phosphoprotein (human leukemia virus type-1 TAX-mediates IkappaB phosphorylation)
pH optimum: 7.2 (assay at)
Temperature optimum: 37 °C (assay at)
Names used: IkappaB kinase; IKK

Cahill, C.M.; Rogers, J.T. Interleukin (IL) 1beta induction of IL-6 is mediated by a novel phosphatidylinositol 3-kinase-dependent AKT/IkappaB kinase alpha pathway targeting activator protein-1 (2008), J. Biol. Chem., 283, 25900-25912.
Organisms: Homo sapiens
Protein: CHUK (O15111)
Substrates and products: ATP + IkappaB alpha -> ADP + phosphorylated IkappaB alpha
Inhibitors (-): LY294002 (phosphorylation of IKKalphaT23 is inhibited both by LY294002 and wortmannin, but phosphorylation of Ser176/Ser180 is not); Wortmannin (phosphorylation of IKKalphaT23 is inhibited both by LY294002 and wortmannin, but phosphorylation of Ser176/Ser180 is not)
Source tissue: Caco-2 cell
Post-translational modification: phosphoprotein (IL-1 induces phosphorylation of IKKalpha on the NFkappaB inducing kinase (NIK) phosphorylation sites Ser176/Ser180 and on the Thr23 site)
Variants: T23A (overexpression of a Ikappa B kinase alpha mutant, IKKalphaT23A, containing a mutation in a functional AKT phosphorylation site, completely abrogate IL-6 promoter activation in response to IL-1)
Names used: IKKalpha

Dan, H.C.; Baldwin, A.S. Differential involvement of IkappaB kinases alpha and beta in cytokine- and insulin-induced mammalian target of rapamycin activation determined by Akt (2008), J. Immunol., 180, 7582-7589.
Organisms: Homo sapiens, Mus musculus
Protein: CHUK (O15111) [Homo sapiens]
Source tissue: HEK-293 cell [Homo sapiens]; HeLa cell [Homo sapiens]
Variants: analysis of IKKalpha and IKKbeta knockout cells shows that IKK alpha is the critical IKK subunit in controlling insulin-induced interaction with mTOR [Homo sapiens]; in HEK293 cells, knockdown of IKK alpha suppresses TNF-induced mTOR activation by greater that 50%, knockdown of IKKbeta has less of an effect [Homo sapiens]; using IKKbeta MCF7 knockout cells it is shown that in MCF7 cells TNF does not activate Akt and requires IKKbeta to activate mTOR [Mus musculus]; using siRNA to IKKalpha it is shown that IKKalpha is required for efficient induction of mTOR activation in response to insulin or TNF. Knockout of IKKalpha significantly reduces insulin- or TNF-induced activation [Homo sapiens]
Names used: IKKalpha [Mus musculus, Homo sapiens]

Lorenzo, P.; Alvarez, R.; Ortiz, M.A.; Alvarez, S.; Piedrafita, F.J.; de Lera, A.R. Inhibition of IkappaB kinase-beta and anticancer activities of novel chalcone adamantyl arotinoids (2008), J. Med. Chem., 51, 5431-5440.
Organisms: Homo sapiens
Protein: IKBKB (O14920)
Substrates and products: ATP + IkappaBalpha -> ADP + phosphorylated IkappaBalpha
Inhibitors (-): (E)-4-[3-(5-(adamant-1-yl)-2-(but-1-oxy)-4-(2-methoxyethoxymethoxy)-phenyl)-3-oxoprop-1-en-1-yl]benzoic acid (shows highest inhibition of IKKbeta and highest induction of apoptosis in Jurkat cells); (E)-4-[3-(5-(adamant-1-yl)-2-(hexyl-1-oxy)-4-(2-methoxyethoxymethoxy)phenyl)-3-oxoprop-1-en-1-yl]benzoic acid (exhibits improved anti-IKKbeta and growth inhibitory activities and has lost its RAR-dependent transactivation function); (E)-4-[3-(5-(adamant-1-yl)-2-ethoxy-4-(2-methoxyethoxymethoxy)phenyl)-3-oxoprop-1-en-1-yl]benzoic acid; (E)-4-[3-(5-(adamant-1-yl)-4-(2-methoxyethoxymethoxy)-2-(pentyl-1-oxy)phenyl)-3-oxoprop-1-en-1-yl]benzoic acid; (E)-4-[3-(5-(adamant-1-yl)-4-(2-methoxyethoxymethoxy)-2-(prop-2-en-1-oxy)phenyl)-3-oxoprop-1-en-1-yl]benzoic acid; (E)-4-[3-(5-(adamant-1-yl)-4-(2-methoxyethoxymethoxy)-2-(prop-2-yn-1-oxy)phenyl)-3-oxoprop-1-en-1-yl]benzoic acid (shows highest inhibition of IKKbeta and highest induction of apoptosis in Jurkat cells); (E)-4-[3-(5-(adamant-1-yl)-4-(2-methoxyethoxymethoxy)-2-phenylmethoxy-phenyl)-3-oxoprop-1-en-1-yl]benzoic acid (exhibits improved anti-IKKbeta and growth inhibitory activities and has lost its RAR-dependent transactivation function); (E)-4-[3-(5-adamant-1-yl-4-(2-methoxyethoxymethoxy)-2-(prop-1-oxy)-phenyl)-3-oxoprop-1-en-1-yl]benzoic acid; chalcone; MX781 (0.02 mM inhibit IKKbeta by 65% in the presence of an ATP concentration corresponding to its Km value)
IC50: 0.007 mM for chalcone
Source tissue: breast carcinoma cell; JURKAT cell; MDA-MB-468 cell; PC-3 cell; T-47D cell
Post-translational modification: phosphoprotein
Temperature optimum: 30 °C (assay at)
Cloning: expressed in baculovirus-infected Sf9 cells
Names used: IKKbeta

Yan, S.S.; Li, Y.; Wang, Y.; Shen, S.S.; Gu, Y.; Wang, H.B.; Qin, G.W.; Yu, Q. 17-Acetoxyjolkinolide B irreversibly inhibits IkappaB kinase and induces apoptosis of tumor cells (2008), Mol. Cancer Ther., 7, 1523-1532.
Organisms: Homo sapiens
Protein: IKBKB (O14920)
Substrates and products: ATP + IkappaBalpha -> ADP + phosphorylated IkappaBalpha
Inhibitors (-): 17-acetoxyjolkinolide B (17-AJB is isolated from a traditional Chinese medicinal herb Euphorbia fischeriana Steud. 17-AJB interacts with IKK directly and keeps IKK in its phosphorylated form irreversibly, inactivating its kinase activity, leading to its failure to activate NF-kappaB. The effect of 17-AJB on IKK is specific. It has no effect on other kinases such as p38, p44/42, and JNK. 17-AJB induces apoptosis in tumor cells)
IC50: 0.0003 mM for 17-acetoxyjolkinolide B
Source tissue: Hep-G2 cell
Post-translational modification: phosphoprotein (activation of IKKbeta requires phosphorylation on Ser177/Ser181 of its active loop. 17-acetoxyjolkinolide B increases the phosphorylation of IKKbeta)
Temperature optimum: 37 °C (assay at)
Application: medicine (17-acetoxyjolkinolide B is a novel type NF-kappaB pathway inhibitor. Its unique interaction mechanism with IKK may render it a strong apoptosis inducer of tumor cells and a novel type anticancer drug candidate)
Names used: IKKbeta

Ryu, M.J.; Anikin, V.; Hong, S.H.; Jeon, H.; Yu, Y.G.; Yu, M.H.; Chernysh, S.; Lee, C. Activation of NF-kappaB by alloferon through down-regulation of antioxidant proteins and IkappaBalpha (2008), Mol. Cell. Biochem., 313, 91-102.
Organisms: Homo sapiens
Protein: CHUK (O15111)
Substrates and products: ATP + IkappaBalpha -> ADP + phosphorylated IkappaBalpha
Metals and ions: Mg2+
Activators (+): alloferon (alloferon, a 13-amino acid peptide isolated from the bacteria-challenged larvae of the blow fly Calliphora vicina, activates IKK activity)
Inhibitors (-): N-acetylcysteine (inhibits phosphorylation of IkappaBalpha)
Source tissue: lymphoblastoid cell line (Namalva cell line)
pH optimum: 7.4 (assay at)
Temperature optimum: 30 °C (assay at)
Application: molecular biology (NF-kappaB is activated by alloferon through down-regulation of antioxidant proteins and IkappaBalpha)
Names used: IkappaB kinase alpha; IKK

Lin, S.T.; Wang, Y.; Xue, Y.; Feng, D.C.; Xu, Y.; Xu, L.Y. Tetrandrine suppresses LPS-induced astrocyte activation via modulating IKKs-IkappaBalpha-NF-kappaB signaling pathway (2008), Mol. Cell. Biochem., 315, 41-49.
Organisms: Rattus norvegicus
Substrates and products: ATP + IkappaBalpha -> ADP + phosphorylated-IkappaBalpha
Inhibitors (-): tetrandrine (a bis-benzylisoquinoline alkaloid isolated from the roots of Han-Fang-Ji (Stephania Tetrandra S Moore) effectively inhibits IKKs phosphorylation)
Source tissue: astrocyte
Post-translational modification: phosphoprotein
Application: molecular biology (tetrandrine suppresses LPS-induced astrocyte activation via modulating IKKs-IkappaBalpha-NF-kappaB signaling pathway)
Names used: IkappaB kinase alpha; IKK

Ishii, K.J.; Kawagoe, T.; Koyama, S.; Matsui, K.; Kumar, H.; Kawai, T.; Uematsu, S.; Takeuchi, O.; Takeshita, F.; Coban, C.; Akira, S. TANK-binding kinase-1 delineates innate and adaptive immune responses to DNA vaccines (2008), Nature, 451, 725-729.
Organisms: Mus musculus
Protein: Tbk1 (A1L361)
Variants: using TBK1-deficient mice it is shown by bone-marrow transfer experiments that TBK1-mediated signalling in haematopoietic cells is critical for the induction of antigen-specific B and CD41 T cells, whereas in non-haematopoietic cells TBK1 is required for CD81 T-cell induction; using TBK1-deficient mice it is shown that TBK1 mediates the adjuvant effect of DNA vaccines and is essential for its immunogenicity in mice. Plasmid-DNA-activated, TBK1-dependent signalling and the resultant type-I interferon receptor-mediated signalling is required for induction of antigen-specific B and T cells, which occurred even in the absence of innate immune signalling through a well known CpG DNA sensorToll-like receptor 9 (TLR9) or Z-DNA binding protein 1
Application: medicine (TBK1 is a key signalling molecule for DNA-vaccine-induced immunogenicity, by differentially controlling DNA-activated innate immune signalling through haematopoietic and non-haematopoietic cells)
Names used: TANK-binding kinase 1; TBK1

Chen, R.; Alvero, A.B.; Silasi, D.A.; Kelly, M.G.; Fest, S.; Visintin, I.; Leiser, A.; Schwartz, P.E.; Rutherford, T.; Mor, G. Regulation of IKKbeta by miR-199a affects NF-kappaB activity in ovarian cancer cells (2008), Oncogene, 27, 4712-4723.
Organisms: Homo sapiens
Protein: IKBKB (O14920), CHUK (O15111)
Source tissue: A-2780 cell; A-2780 cell (microRNA hsa-miR-199a regulates IKKbeta expression in epithelial ovarian cancer cells (EOC)); a total of 20 primary epithelial ovarian cancer cells are used. The ratio of IKKbeta/IKKalpha expression is significantly higher in type I than type II cells; a total of 20 primary epithelial ovarian cancer cells are used. The ratio of IKKbeta/IKKalpha expression is significantly higher in type I than type II cells. MicroRNA hsa-miR-199a regulates IKKbeta expression in epithelial ovarian cancer cells (EOC); SKOV-3 cell; SKOV-3 cell (microRNA hsa-miR-199a regulates IKKbeta expression in epithelial ovarian cancer cells (EOC))
Post-translational modification: phosphoprotein; phosphoprotein (treatment with TNF-alpha induces a time-dependent increase in phosphorylated IKKbeta in Type I EOC cells but not in Type II EOC cells. No changes are observed for IKKalpha in either cell type)
Variants: ectopic expression of IKKbeta in epithelial ovarian cancer cells (EOC) induces cytokine production in Type II EOC cells; S177E/S181E (ectopic overexpression of a constitutively active form of IKKbeta in Type II epithelial ovarian cancer cells (EOC) results in a significant decrease in IkappaBalpha expression)
Application: molecular biology (regulation of IKKbeta by miR-199a affects NF-kappaB activity in ovarian cancer cells)
Names used: IKKalpha; IKKbeta

Chen, R.A.; Ryzhakov, G.; Cooray, S.; Randow, F.; Smith, G.L. Inhibition of IkappaB kinase by vaccinia virus virulence factor B14 (2008), PLoS Pathog., 4, e22.
Organisms: Homo sapiens
Substrates and products: ATP + KKKKERLLDDRHDSGLDSMKDEE -> ADP + phosphorylated-KKKKERLLDDRHDSGLDSMKDEE (IKK substrate peptide derived from IkappaBalpha sequence)
Metals and ions: Mg2+
Inhibitors (-): vaccina virus virulence factor B14 (interacts and inhibits IKKcomplex. Interaction between vaccina virus virulence factor B14 and IKK complex requires IKKbeta but not IKKalpha); vaccinia virus virulence factor B14 (interacts and inhibits IKKcomplex. Interaction between B14 and IKK complex requires IKKbeta but not IKKalpha)
Source tissue: HEK-293 cell; HeLa cell
Post-translational modification: phosphoprotein
Variants: in cells infected with vaccina virus lacking gene B14R there is a higher level of phosphorylated IkappaBalpha but a similar level of IkappaBalpha compared to cells infected with control viruses expressing vaccina virus virulence factor B14, suggesting vaccina virus virulence factor B14 affects IKK activity; in cells infected with vaccinia virus lacking gene B14R there is a higher level of phosphorylated IkappaBalpha but a similar level of IkappaBalpha compared to cells infected with control viruses expressing vaccinia virus virulence factor B14, suggesting vaccinia virus virulence factor B14 affects IKK activity; S176E/S180E (vaccinia virus virulence factor B14 does inhibit a mutant containing a mutation in the activation loop. This suggests that phosphorylation of these serine residues in the activation loop of IKKbeta is targeted by B14); S177E/S181E (vaccina virus virulence factor B14 does not inhibit a mutant containing a mutation in the activation loop. This suggests that phosphorylation of these serine residues in the activation loop of IKKbeta is targeted by vaccina virus virulence factor B14)
pH optimum: 7.4 (assay at)
Temperature optimum: 30 °C (assay at)
Names used: IkappaB kinase; IKKalpha; IKKbeta

Luedde, T.; Heinrichsdorff, J.; de Lorenzi, R.; De Vos, R.; Roskams, T.; Pasparakis, M. IKK1 and IKK2 cooperate to maintain bile duct integrity in the liver (2008), Proc. Natl. Acad. Sci. USA, 105, 9733-9738.
Organisms: Mus musculus
Source tissue: liver
Variants: knock-out mice are generated lacking IKK1, IKK2, NEMO(IKKgamma), or both IKK1 and IKK2 in liver parenchymal cells: IKK1 and IKK2 ablation, sensitizes the liver to in vivo LPS challenge, uncovering a redundant function of the two IkappaB kinases in mediating canonical NF-kappaB signaling in hepatocytes and protecting the liver from TNF-induced failure. Knock out mice with combined ablation of IKK1 and IKK2 or IKK1 and NEMO spontaneously develop severe jaundice and fatal cholangitis characterized by inflammatory destruction of small portal bile ducts
Application: medicine (results reveal a novel function of the two IkappaB kinases in cooperatively regulating liver immune homeostasis and bile duct integrity and suggest that IKK signaling may be implicated in human biliary diseases)
Names used: IKK1; IKKalpha

Ha, K.H.; Byun, M.S.; Choi, J.; Jeong, J.; Lee, K.J.; Jue, D.M. N-tosyl-L-phenylalanine chloromethyl ketone inhibits NF-kappaB activation by blocking specific cysteine residues of IkappaB kinase beta and p65/RelA (2009), Biochemistry, 48, 7271-7278.
Organisms: Homo sapiens
Natural substrates and products: ATP + [IkappaB protein] -> ADP + [IkappaB phosphoprotein]
Cofactors: ATP
Inhibitors (-): N-tosyl-L-phenylalanine chloromethyl ketone
Function: physiological function (IKKbeta is shown to play an essential role in the activation of NF-kappaB in response to TNF-alpha and other inflammatory stimuli)
Source tissue: HEK-293 cell; HeLa cell
Variants: C179A (mutant, not susceptible to the inhibitor N-tosyl-L-phenylalanine chloromethyl ketone)
Subunits: oligomer (the IkappaB kinase complex is composed of two catalytic subunits, IKKalpha and IKKbeta, or IKK1 and IKK2, and a regulatory subunit, IKKgamma, NEMO or IKKAP1)
Molecular weight: 700000 Da (IKK complex)
Cloning: a Flag-tagged IKKbeta expression vector is used
Purification: cytoplasmic extracts are prepared
Application: medicine (N-tosyl-L-phenylalanine chloromethyl ketone has been shown to have therapeutic effects in hypoxic-ischemic brain injury and collagen-induced arthritis in experimental animals, without any obvious adverse side effects)
Names used: IkappaB kinase beta; IKKbeta

Kempson, J.; Guo, J.; Das, J.; Moquin, R.V.; Spergel, S.H.; Watterson, S.H.; Langevine, C.M.; Dyckman, A.J.; Pattoli, M.; Burke, J.R.; Yang, X.; Gillooly, K.M.; McIntyre, K.W.; Chen, L.; Dodd, J.H.; McKinnon, M.; Barrish, J.C.; Pitts, W.J. Synthesis, initial SAR and biological evaluation of 1,6-dihydroimidazo[4,5-d]pyrrolo[2,3-b]pyridin-4-amine derived inhibitors of IkappaB kinase (2009), Bioorg. Med. Chem. Lett., 19, 2646-2649.
Organisms: Homo sapiens
Protein: IKBKB (O14920), PLCL1 (Q15111)
Natural substrates and products: ATP + [IkappaB protein] -> ADP + [IkappaB phosphoprotein]
Cofactors: ATP
Inhibitors (-): 2-hydroxy-N-[3-[1-methyl-4-(methylamino)-1,6-dihydroimidazo[4,5-d]pyrrolo[2,3-b]pyridin-7-yl]benzyl]acetamide; 3-methoxy-N-[3-[1-methyl-4-(methylamino)-1,6-dihydroimidazo[4,5-d]pyrrolo[2,3-b]pyridin-7-yl]benzyl]propanamide; 3-[1-methyl-4-(methylamino)-1,6-dihydroimidazo[4,5-d]pyrrolo[2,3-b]pyridin-7-yl]benzonitrile; 7-(2-fluorophenyl)-N,1-dimethyl-1,6-dihydroimidazo[4,5-d]pyrrolo[2,3-b]pyridin-4-amine; 7-(3-fluorophenyl)-N,1-dimethyl-1,6-dihydroimidazo[4,5-d]pyrrolo[2,3-b]pyridin-4-amine; 7-(3-methoxyphenyl)-N,1-dimethyl-1,6-dihydroimidazo[4,5-d]pyrrolo[2,3-b]pyridin-4-amine; 7-(4-fluorophenyl)-N,1-dimethyl-1,6-dihydroimidazo[4,5-d]pyrrolo[2,3-b]pyridin-4-amine; 7-[3-(aminomethyl)phenyl]-N,1-dimethyl-1,6-dihydroimidazo[4,5-d]pyrrolo[2,3-b]pyridin-4-amine; N,1-dimethyl-7-phenyl-1,6-dihydroimidazo[4,5-d]pyrrolo[2,3-b]pyridin-4-amine; N,3,8-trimethyl-2-phenyl-3,8-dihydrodiimidazo[4,5-b:4',5'-d]pyridin-5-amine; N,8-dimethyl-2-phenyl-8H-imidazo[4,5-d][1,3]oxazolo[5,4-b]pyridin-5-amine; N,8-dimethyl-2-phenyl-8H-imidazo[4,5-d][1,3]thiazolo[5,4-b]pyridin-5-amine; N-[3-[1-methyl-4-(methylamino)-1,6-dihydroimidazo[4,5-d]pyrrolo[2,3-b]pyridin-7-yl]benzyl]-1,2,3-thiadiazole-4-carboxamide; N-[3-[1-methyl-4-(methylamino)-1,6-dihydroimidazo[4,5-d]pyrrolo[2,3-b]pyridin-7-yl]benzyl]acetamide; N-[3-[1-methyl-4-(methylamino)-1,6-dihydroimidazo[4,5-d]pyrrolo[2,3-b]pyridin-7-yl]benzyl]butanediamide; N2,N2-dimethyl-N-[3-[1-methyl-4-(methylamino)-1,6-dihydroimidazo[4,5-d]pyrrolo[2,3-b]pyridin-7-yl]benzyl]glycinamide
IC50: 0.000006 mM for N,8-dimethyl-2-phenyl-8H-imidazo[4,5-d][1,3]thiazolo[5,4-b]pyridin-5-amine; 0.000007 mM for 7-(3-fluorophenyl)-N,1-dimethyl-1,6-dihydroimidazo[4,5-d]pyrrolo[2,3-b]pyridin-4-amine; 0.000007 mM for 3-[1-methyl-4-(methylamino)-1,6-dihydroimidazo[4,5-d]pyrrolo[2,3-b]pyridin-7-yl]benzonitrile; 0.000008 mM for 7-(3-methoxyphenyl)-N,1-dimethyl-1,6-dihydroimidazo[4,5-d]pyrrolo[2,3-b]pyridin-4-amine; 0.000011 mM for N,8-dimethyl-2-phenyl-8H-imidazo[4,5-d][1,3]oxazolo[5,4-b]pyridin-5-amine; 0.000011 mM for 7-[3-(aminomethyl)phenyl]-N,1-dimethyl-1,6-dihydroimidazo[4,5-d]pyrrolo[2,3-b]pyridin-4-amine; 0.000012 mM for 3-methoxy-N-[3-[1-methyl-4-(methylamino)-1,6-dihydroimidazo[4,5-d]pyrrolo[2,3-b]pyridin-7-yl]benzyl]propanamide; 0.000014 mM for N-[3-[1-methyl-4-(methylamino)-1,6-dihydroimidazo[4,5-d]pyrrolo[2,3-b]pyridin-7-yl]benzyl]acetamide; 0.000022 mM for N-[3-[1-methyl-4-(methylamino)-1,6-dihydroimidazo[4,5-d]pyrrolo[2,3-b]pyridin-7-yl]benzyl]butanediamide; 0.000025 mM for 2-hydroxy-N-[3-[1-methyl-4-(methylamino)-1,6-dihydroimidazo[4,5-d]pyrrolo[2,3-b]pyridin-7-yl]benzyl]acetamide; 0.000039 mM for N-[3-[1-methyl-4-(methylamino)-1,6-dihydroimidazo[4,5-d]pyrrolo[2,3-b]pyridin-7-yl]benzyl]-1,2,3-thiadiazole-4-carboxamide; 0.00004 mM for N,1-dimethyl-7-phenyl-1,6-dihydroimidazo[4,5-d]pyrrolo[2,3-b]pyridin-4-amine; 0.000043 mM for 7-(4-fluorophenyl)-N,1-dimethyl-1,6-dihydroimidazo[4,5-d]pyrrolo[2,3-b]pyridin-4-amine; 0.000044 mM for 7-(2-fluorophenyl)-N,1-dimethyl-1,6-dihydroimidazo[4,5-d]pyrrolo[2,3-b]pyridin-4-amine; 0.000079 mM for N2,N2-dimethyl-N-[3-[1-methyl-4-(methylamino)-1,6-dihydroimidazo[4,5-d]pyrrolo[2,3-b]pyridin-7-yl]benzyl]glycinamide; 0.00015 mM for N-[3-[1-methyl-4-(methylamino)-1,6-dihydroimidazo[4,5-d]pyrrolo[2,3-b]pyridin-7-yl]benzyl]-1,2,3-thiadiazole-4-carboxamide; 0.00027 mM for N,8-dimethyl-2-phenyl-8H-imidazo[4,5-d][1,3]oxazolo[5,4-b]pyridin-5-amine; 0.00052 mM for N,3,8-trimethyl-2-phenyl-3,8-dihydrodiimidazo[4,5-b:4',5'-d]pyridin-5-amine; 0.000633 mM for N-[3-[1-methyl-4-(methylamino)-1,6-dihydroimidazo[4,5-d]pyrrolo[2,3-b]pyridin-7-yl]benzyl]acetamide; 0.00167 mM for N,1-dimethyl-7-phenyl-1,6-dihydroimidazo[4,5-d]pyrrolo[2,3-b]pyridin-4-amine; 0.00173 mM for 7-(4-fluorophenyl)-N,1-dimethyl-1,6-dihydroimidazo[4,5-d]pyrrolo[2,3-b]pyridin-4-amine; 0.00262 mM for 3-methoxy-N-[3-[1-methyl-4-(methylamino)-1,6-dihydroimidazo[4,5-d]pyrrolo[2,3-b]pyridin-7-yl]benzyl]propanamide; 0.0035 mM for N,8-dimethyl-2-phenyl-8H-imidazo[4,5-d][1,3]thiazolo[5,4-b]pyridin-5-amine; 0.00428 mM for N,3,8-trimethyl-2-phenyl-3,8-dihydrodiimidazo[4,5-b:4',5'-d]pyridin-5-amine
Function: physiological function (the IkappaB kinase complex catalyses the phosphorylation of IkappaBalpha at Ser32 and Ser36, essential for signaling the subsequent ubiquination and protosomal degradation of IkappaBalpha, thus leaving the NF-kappaB free to translocate to the nucleus and activate pro-inflammatory gene transcription)
Source tissue: peripheral blood mononuclear cell
Subunits: oligomer (two catalytic subunits, IKK1 and IKK2)
Cloning: a GST-IkappaBalpha fusion protein is generated
Application: medicine (since IKK2 is vital for translating pro-inflammatory stimuli into the activation of NF-kappaB, an inhibitor of IKK2 could be effective in the treatment of autoimmune and inflammatory disorders)
Names used: IkappaB kinase-1; IkappaB kinase-2; IKK-1; IKK-2